2,3,5-trimethyl-6-(12-hydroxy-5,10-dodecadiynyl)-1,4-benzoquinone
organism not stated, Comparative Toxicogenomics Database, MeSH C036837

2,3,5-trimethyl-6-(12-hydroxy-5,10-dodecadiynyl)-1,4-benzoquinone results in decreased activity of protein:
- ALOX5 (PMID 17925309)
